# 1,4-α-glucan branching enzyme (1,4-alpha-glucan branching enzyme GlgB, glgB, UniProt A6V628)

Organism: Pseudomonas paraeruginosa PA7
EC: 2.4.1.18

## Function
Catalyzes the formation of the alpha-1,6-glucosidic linkages in glycogen by scission of a 1,4-alpha-linked oligosaccharide from growing alpha-1,4-glucan chains and the subsequent attachment of the oligosaccharide to the alpha-1,6 position.

## Reactions catalysed
Amylose <=> Glycogen